Mitochondrial and ROS metabolism (part 2 of 2)
Parkinson's Disease Map. Organism: Homo sapiens.

82. acetoacetate [mitochondrial matrix] + succinyl-CoA [mitochondrial matrix] => acetoacetyl-CoA [mitochondrial matrix] + succinic acid [mitochondrial matrix] (catalysed by OXCT1 [mitochondrial matrix]; PMID 8751852)
83. acetoacetyl-CoA [mitochondrial matrix] + acetyl-CoA [mitochondrial matrix] => (3S)-3-hydroxy-3-methylglutaryl-CoA [mitochondrial matrix] + coenzyme A [mitochondrial matrix] (catalysed by HMGCS2 [mitochondrial matrix]; PMID 11479731)
84. (3S)-3-hydroxy-3-methylglutaryl-CoA [mitochondrial matrix] => acetoacetate [mitochondrial matrix] + acetyl-CoA [mitochondrial matrix] (catalysed by HMGCL [mitochondrial matrix])
85. acetyl-CoA [mitochondrial matrix] <=> acetoacetyl-CoA [mitochondrial matrix] + coenzyme A [mitochondrial matrix] (catalysed by ACAT1 [mitochondrial matrix]; PMID 3709573)
86. acetoacetate [mitochondrial matrix] <=> (R)-3-hydroxybutyrate [mitochondrial matrix] (catalysed by BDH1 [mitochondrial matrix])
87. citrate(3-) [mitochondrial matrix] <=> isocitric acid [mitochondrial matrix] (catalysed by ACO2 [mitochondrial matrix]; PMID 1946331, 1052766)
88. SDHA {acetylated} [mitochondrion] => SDHA (catalysed by SIRT3 [mitochondrion]; PMID 20000467, 21658599)
89. NDUFA9 {acetylated} [mitochondrion] => NDUFA9 (catalysed by SIRT3 [mitochondrion]; PMID 18794531, 21658599, 24652937)
90. NDUFA10 [mitochondrion] => NDUFA10 {phosphorylated at S250} (catalysed by PINK1 [mitochondrion]; PMID 24652937)
91. SNCA [mitochondrial matrix] activates ROS [neuron] (PMID 18245082, 20053987)
92. SNCA {mutated A53T} [mitochondrial matrix] activates ROS [neuron] (PMID 18245082, 20053987, 20887775)
93. PARK7 {SO2H@C106, active} [mitochondrial matrix] activates complex I (MT-ND3:NDUFV2:MT-ND4L:NDUFC2:alpha subcomplex (NDUFA6:NDUFA10 {phosphorylated at S250}:NDUFA8:NDUFA7:NDUFA5:NDUFA9:NDUFA12:NDUFA3:NDUFA1:NDUFA4:NDUFA2:NDUFA13:NDUFA11):NDUFV1:NDUFV3:MT-ND1:NDUFAF1:MT-ND4:MT-ND2:NDUFC1:MT-ND6:beta subcomplex (NDUFB2:NDUFB3:NDUFB1:NDUFB9:NDUFB4:NDUFB5:NDUFB11:NDUFB6:NDUFB10:NDUFB8:NDUFB7):Fe-S protein (NDUFS2:NDUFS3:NDUFS4:NDUFS5:NDUFS8:NDUFS7:NDUFS6:NDUFS1):MT-ND5:NDUFAB1) {active} [mitochondrial matrix] (PMID 19822128, 23064436)
94. CYCS {acetylated} [mitochondrial matrix] => CYCS {reduced} [mitochondrial matrix] (catalysed by SIRT5 [mitochondrial matrix]; PMID 18680753, 21658599)
95. Mn2+:SOD2 {acetylated} [mitochondrial matrix] => Mn2+:SOD2 [mitochondrial matrix] (catalysed by SIRT3 [mitochondrial matrix]; PMID 21658599, 21109198)
96. GLUD1 {acetylated} [mitochondrial matrix] => GLUD1 [mitochondrial matrix] (catalysed by SIRT3 [mitochondrial matrix]; PMID 18680753)
97. P4HB [ER] + hydrogen peroxide [ER] => P4HB {oxidized} [ER] + H2O [ER] (catalysed by ERO1A:GPX8:GPX7 [ER])
98. hydrogen peroxide [peroxisome] => H2O [peroxisome] + O2 [peroxisome] (catalysed by CAT [peroxisome]; PMID 19427899)
99. citrate(3-) [neuron] => acetyl-CoA [neuron] + oxaloacetate(2-) [neuron] (catalysed by ACLY [neuron]; PMID 1371749)
100. malonyl-CoA [neuron] + acetyl-CoA [neuron] => palmitate [neuron] (catalysed by FASN [neuron]; PMID 12689621)
101. acetyl-CoA [neuron] + hydrogencarbonate [neuron] => malonyl-CoA [neuron] (catalysed by ACACB {active} [neuron]; PMID 9099716, 17223360, 10677481)
102. acetyl-CoA [neuron] + hydrogencarbonate [neuron] => malonyl-CoA [neuron] (catalysed by ACACA [neuron]; PMID 18455495, 7732023, 16854592)
103. palmitate [neuron] => palmitoyl-CoA [neuron] (catalysed by ACSL6 [ER], ACSL5 [ER], ACSL3 [ER], ACSL1 [ER]; PMID 17379924, 10548543, 17681178)
104. palmitoyl-CoA [neuron] + carnitine [mitochondrion] => L-palmitoylcarnitine [mitochondrion] (catalysed by CPT1A [mitochondrion], CPT1B [mitochondrion]; inhibited by malonyl-CoA [neuron])
105. palmitoyl-CoA [neuron] + malonyl-CoA [neuron] => 3-oxooctadecanoyl-CoA [neuron] (catalysed by ELOVL6 [ER], ELOVL3 [ER], ELOVL7 [ER]; PMID 16564093, 17583696, 11567032, 12032166, 19505953)
106. carnitine [mitochondrial matrix] => carnitine [mitochondrion] (catalysed by L-palmitoylcarnitine [mitochondrion]; requires SLC25A20 [mitochondrial matrix])
107. L-palmitoylcarnitine [mitochondrion] => L-palmitoylcarnitine [mitochondrial matrix] (requires SLC25A20 [mitochondrial matrix]; catalysed by carnitine [mitochondrial matrix])
108. carnitine [mitochondrial matrix] + L-palmitoylcarnitine [mitochondrial matrix] <=> palmitoyl-CoA [mitochondrial matrix] (catalysed by CPT2 [mitochondrial matrix]; PMID 7711730)
109. palmitoyl-CoA [mitochondrial matrix] => (E)-hexadec-2-enoyl-CoA [mitochondrial matrix] (catalysed by ACADVL [mitochondrial matrix]; PMID 1540149, 13295225)
110. (E)-hexadec-2-enoyl-CoA [mitochondrial matrix] => (S)-3-hydroxypalmitoyl-CoA [mitochondrial matrix] (catalysed by trifunctional Protein (HADHA {acetylated}:HADHB) [mitochondrial matrix]; PMID 1550553)
111. (S)-3-hydroxypalmitoyl-CoA [mitochondrial matrix] => 3-oxopalmitoyl-CoA [mitochondrial matrix] (catalysed by trifunctional Protein (HADHA {acetylated}:HADHB) [mitochondrial matrix]; PMID 1550553)
112. 3-oxopalmitoyl-CoA [mitochondrial matrix] => myristoyl-CoA [mitochondrial matrix] (catalysed by trifunctional Protein (HADHA {acetylated}:HADHB) [mitochondrial matrix]; PMID 1550553)
113. myristoyl-CoA [mitochondrial matrix] => trans-tetradec-2-enoyl-CoA [mitochondrial matrix] (catalysed by ACADL [mitochondrial matrix]; PMID 1540149, 13295225)
114. trans-tetradec-2-enoyl-CoA [mitochondrial matrix] => (S)-3-hydroxytetradecanoyl-CoA [mitochondrial matrix] (catalysed by trifunctional Protein (HADHA {acetylated}:HADHB) [mitochondrial matrix]; PMID 1550553)
115. (S)-3-hydroxytetradecanoyl-CoA [mitochondrial matrix] => 3-oxotetradecanoyl-CoA [mitochondrial matrix] (catalysed by trifunctional Protein (HADHA {acetylated}:HADHB) [mitochondrial matrix]; PMID 1550553)
116. 3-oxotetradecanoyl-CoA [mitochondrial matrix] => lauroyl-CoA [mitochondrial matrix] (catalysed by trifunctional Protein (HADHA {acetylated}:HADHB) [mitochondrial matrix]; PMID 1550553)
117. lauroyl-CoA [mitochondrial matrix] => trans-dodec-2-enoyl-CoA [mitochondrial matrix] (catalysed by ACADL [mitochondrial matrix]; PMID 1540149, 13295225)
118. trans-dodec-2-enoyl-CoA [mitochondrial matrix] => (S)-3-hydroxylauroyl-CoA [mitochondrial matrix] (catalysed by ECHS1 [mitochondrial matrix]; PMID 13295248)
119. (S)-3-hydroxylauroyl-CoA [mitochondrial matrix] => 3-oxolauroyl-CoA [mitochondrial matrix] (catalysed by HADH [mitochondrial matrix]; PMID 8687463)
120. 3-oxolauroyl-CoA [mitochondrial matrix] => decanoyl-CoA [mitochondrial matrix] (catalysed by trifunctional Protein (HADHA {acetylated}:HADHB) [mitochondrial matrix]; PMID 1550553)
121. decanoyl-CoA [mitochondrial matrix] => trans-dec-2-enoyl-CoA [mitochondrial matrix] (catalysed by ACADM [mitochondrial matrix]; PMID 13295225, 3597357)
122. trans-dec-2-enoyl-CoA [mitochondrial matrix] => (S)-3-hydroxydecanoyl-CoA [mitochondrial matrix] (catalysed by ECHS1 [mitochondrial matrix]; PMID 13295248)
123. (S)-3-hydroxydecanoyl-CoA [mitochondrial matrix] => 3-oxodecanoyl-CoA [mitochondrial matrix] (catalysed by HADH [mitochondrial matrix]; PMID 8687463)
124. 3-oxodecanoyl-CoA [mitochondrial matrix] => octanoyl-CoA [mitochondrial matrix] (catalysed by trifunctional Protein (HADHA {acetylated}:HADHB) [mitochondrial matrix]; PMID 1550553)
125. octanoyl-CoA [mitochondrial matrix] => trans-oct-2-enoyl-CoA [mitochondrial matrix] (catalysed by ACADM [mitochondrial matrix]; PMID 13295225, 3597357)
126. trans-oct-2-enoyl-CoA [mitochondrial matrix] => (S)-3-hydroxyoctanoyl-CoA [mitochondrial matrix] (catalysed by ECHS1 [mitochondrial matrix]; PMID 13295248)
127. (S)-3-hydroxyoctanoyl-CoA [mitochondrial matrix] => 3-oxooctanoyl-CoA [mitochondrial matrix] (catalysed by HADH [mitochondrial matrix]; PMID 8687463)
128. 3-oxooctanoyl-CoA [mitochondrial matrix] => hexanoyl-CoA [mitochondrial matrix] (catalysed by trifunctional Protein (HADHA {acetylated}:HADHB) [mitochondrial matrix]; PMID 1550553)
129. hexanoyl-CoA [mitochondrial matrix] => trans-hex-2-enoyl-CoA [mitochondrial matrix] (catalysed by ACADS [mitochondrial matrix]; PMID 13295225, 3597357)
130. trans-hex-2-enoyl-CoA [mitochondrial matrix] => (S)-3-hydroxyhexanoyl-CoA [mitochondrial matrix] (catalysed by ECHS1 [mitochondrial matrix]; PMID 13295248)
131. (S)-3-hydroxyhexanoyl-CoA [mitochondrial matrix] => 3-oxohexanoyl-CoA [mitochondrial matrix] (catalysed by HADH [mitochondrial matrix]; PMID 8687463)
132. 3-oxohexanoyl-CoA [mitochondrial matrix] => butyryl-CoA [mitochondrial matrix] (catalysed by trifunctional Protein (HADHA {acetylated}:HADHB) [mitochondrial matrix]; PMID 1550553)
133. butyryl-CoA [mitochondrial matrix] => crotonoyl-CoA [mitochondrial matrix] (catalysed by ACADS [mitochondrial matrix]; PMID 13295225, 3597357)
134. crotonoyl-CoA [mitochondrial matrix] => (S)-3-hydroxybutanoyl-CoA [mitochondrial matrix] (catalysed by ECHS1 [mitochondrial matrix]; PMID 13295248)
135. (S)-3-hydroxybutanoyl-CoA [mitochondrial matrix] => acetoacetyl-CoA [mitochondrial matrix] (catalysed by HADH [mitochondrial matrix]; PMID 8687463, 10231530)
136. 3-oxooctadecanoyl-CoA [neuron] => 3-hydroxyoctadecanoyl-CoA [neuron] (catalysed by HSD17B12 [ER]; PMID 12482854)
137. 3-hydroxyoctadecanoyl-CoA [neuron] => trans-2-octadecenoyl-CoA [neuron] (catalysed by 3-hydroxyacyl-CoA dehydratase activity [ER]; PMID 16564093, 4379659)
138. trans-2-octadecenoyl-CoA [neuron] => stearoyl-CoA [neuron] (catalysed by TECR [ER])
139. acetate [mitochondrial matrix] => acetyl-CoA [mitochondrial matrix] (catalysed by ACSS1 [mitochondrial matrix])
140. ACACB {active} [neuron] => ACACB {phosphorylated} [neuron] (catalysed by AMPK {active} [neuron]; PMID 15060529)
141. prostaglandin H2 [neuron] => prostaglandin E2 [neuron] (catalysed by PTGES2 [neuron], PTGES [neuron], PTGES3 [neuron]; PMID 11729303, 18307977)
142. acetaldehyde [mitochondrial matrix] <=> acetate [mitochondrial matrix] (catalysed by ALDH2 [mitochondrial matrix])
143. (5-hydroxyindol-3-yl)acetaldehyde [mitochondrial matrix] => (5-hydroxyindol-3-yl)acetic acid [mitochondrial matrix] (catalysed by ALDH2 [mitochondrial matrix]; PMID 17010132, 8778744)
144. prostaglandin H2 [neuron] => prostaglandin D2 [neuron] (catalysed by PTGDS [neuron]; PMID 11729303)
145. isocitrate dehydrogenase (IDH2 {acetylated}:Mn2+) {acetylated} [mitochondrial matrix] => isocitrate dehydrogenase (IDH2:Mn2+) [mitochondrial matrix] (catalysed by SIRT3 [mitochondrial matrix]; PMID 21094524, 21658599)
146. prostaglandin H2 [neuron] => prostaglandin F2 alpha [neuron] (catalysed by AKR1C3 [neuron]; PMID 11729303)
147. Arachidonic acid [neuron] => prostaglandin G2 [neuron] (catalysed by PTGS1:heme b [ER], heme b:PTGS2 [ER]; PMID 11729303)
148. prostaglandin G2 [neuron] => prostaglandin H2 [neuron] + peroxide [neuron] (catalysed by PTGS1:heme b [ER], heme b:PTGS2 [ER]; PMID 11729303)
149. peroxide [neuron] activates ROS [neuron] (PMID 11304122)
150. (2-trans,6-cis)-dodeca-2,6-dienoyl-CoA [mitochondrial matrix] => cis-dec-4-enoyl-CoA [mitochondrial matrix] (catalysed by ACADL [mitochondrial matrix], trifunctional Protein (HADHA {acetylated}:HADHB) [mitochondrial matrix])
151. linoleoyl-CoA [mitochondrial matrix] => cis,cis-dodeca-3,6-dienoyl-CoA [mitochondrial matrix] (catalysed by ACADL [mitochondrial matrix], trifunctional Protein (HADHA {acetylated}:HADHB) [mitochondrial matrix])
152. cis-dec-4-enoyl-CoA [mitochondrial matrix] => (2-trans,4-cis)-deca-2,4-dienoyl-CoA [mitochondrial matrix] (catalysed by ACADM [mitochondrial matrix])
153. (2-trans,4-cis)-deca-2,4-dienoyl-CoA [mitochondrial matrix] => trans-dec-3-enoyl-CoA [mitochondrial matrix] (catalysed by DECR1 [mitochondrial matrix])
154. trans-dec-3-enoyl-CoA [mitochondrial matrix] => trans-dec-2-enoyl-CoA [mitochondrial matrix] (catalysed by ECI1 [mitochondrial matrix])
155. cis,cis-dodeca-3,6-dienoyl-CoA [mitochondrial matrix] => (2-trans,6-cis)-dodeca-2,6-dienoyl-CoA [mitochondrial matrix] (catalysed by ECI1 [mitochondrial matrix])
156. Arachidonic acid [neuron] => arachidonoyl-CoA [neuron] (catalysed by ACSL4 [ER]; PMID 11889465, 12525535)
157. arachidonoyl-CoA [neuron] => 3ODCT-CoA [neuron] (catalysed by ELOVL5 [ER]; PMID 10970790)
158. SLC25A11 [mitochondrial matrix] activates malate-aspartate shuttle [mitochondrial matrix] (PMID 23986233, 25809592, 23216354, 16368075)
159. NADH [mitochondrion] => NAD(+) [mitochondrion] (catalysed by malate-aspartate shuttle [mitochondrial matrix]; PMID 23986233, 25809592, 23216354, 16368075)
160. sn-glycerol 3-phosphate [mitochondrial matrix] => glycerone phosphate [mitochondrial matrix] (catalysed by GPD2 [mitochondrial matrix]; PMID 8163052, 7821823, 8687421)
161. ACADL {acetylated} [mitochondrial matrix] => ACADL [mitochondrial matrix] (catalysed by SIRT3 [mitochondrial matrix]; PMID 20203611, 21658599)
162. HMGCS2 {acetylated} [mitochondrial matrix] => HMGCS2 [mitochondrial matrix] (catalysed by SIRT3 [mitochondrial matrix]; PMID 21109197)
163. icosanoyl-CoA [neuron] => 3-oxodocosanoyl-CoA [neuron] (catalysed by ELOVL7 [ER])
164. glycerone phosphate [neuron] => sn-glycerol 3-phosphate [neuron] (catalysed by GPD1 [neuron]; PMID 16460752)
165. sn-glycerol 3-phosphate [neuron] => 1-acyl-sn-glycerol 3-phosphate [neuron] (catalysed by GPAT4 [ER], GPAT3 [ER], GPAM [mitochondrion], GPAT2 [mitochondrion]; PMID 19336658, 17170135, 19318427, 18238778, 18718904)
166. 1-acyl-sn-glycerol 3-phosphate [neuron] => 1,2-diacyl-sn-glycerol 3-phosphate [neuron] (catalysed by ENZYME: 2.3.1.51 (MBOAT2:ABHD5:AGPAT1:AGPAT2:LCLAT1:AGPAT3:MBOAT1:AGPAT4) [ER]; PMID 19336658, 16620771, 18718904, 9461603, 9212163, 15367102)
167. 1,2-diacyl-sn-glycerol 3-phosphate [neuron] => 1,2-diacyl-sn-glycerol [neuron] (catalysed by LPIN1 [ER], LPIN2 [ER], LPIN3 [ER]; PMID 18694939, 17158099)
168. fatty acyl-CoA [neuron] + 1,2-diacyl-sn-glycerol [neuron] => coenzyme A [neuron] + triglyceride [neuron] (catalysed by DGAT2 [ER]; PMID 14521909, 11481335)
169. 1,2-diacyl-sn-glycerol [neuron] + fatty acyl-CoA [neuron] => triglyceride [neuron] + coenzyme A [neuron] (catalysed by DGAT1 [ER]; PMID 11672446)
170. Ca2+ [mitochondrion] activates SLC25A12 [mitochondrial matrix] (PMID 22443365, 25809592)
171. Ca2+ [mitochondrion] activates SLC25A23 [mitochondrial matrix] (PMID 22443365, 25809592)
172. SLC25A12 [mitochondrial matrix] activates malate-aspartate shuttle [mitochondrial matrix] (PMID 23986233, 25809592, 23216354, 16368075)
173. propionyl-CoA [mitochondrial matrix] => (S)-methylmalonyl-CoA [mitochondrial matrix] (catalysed by proprionyl-CoA carboxylase (alpha polypeptide (PCCA:biotin):PCCB) [mitochondrial matrix]; PMID 6765947, 13752080, 16023992)
174. (S)-methylmalonyl-CoA [mitochondrial matrix] => (R)-methylmalonyl-CoA [mitochondrial matrix] (catalysed by MCEE [mitochondrial matrix]; PMID 11481338, 13934211)
175. (R)-methylmalonyl-CoA [mitochondrial matrix] => succinyl-CoA [mitochondrial matrix] (catalysed by MMAA dimer (MMAA:cobamamide) [mitochondrial matrix])
176. glycerol [neuron] => sn-glycerol 3-phosphate [neuron] (catalysed by GK [neuron]; PMID 15845384)
177. tetracosanoyl-CoA [neuron] => 3-oxodocosanoyl-CoA [neuron] (catalysed by ELOVL4 [ER]; PMID 16036915, 18728184)
178. ADP [mitochondrion] => ADP [mitochondrial matrix] (transport; requires SLC25A6 [mitochondrial matrix], SLC25A4 [mitochondrial matrix], SLC25A5 [mitochondrial matrix]; PMID 18021939)

Genes: CHCHD2, GHITM, CYCS, MBOAT2, ABHD5, AGPAT1, AGPAT2, LCLAT1, AGPAT3, MBOAT1, AGPAT4, PTGS2, PTGS1, PCCB, HADHA, HADHB, MMAA, PDHX, DLAT, IDH3G, IDH3A, IDH3B, MDH2, PDP2, SUCLG1, SUCLA2, PDP1, IDH2, SDHC, SDHD, MPC1, MPC2, SUCLG2, FH, PDK4, PDK3, PDK2, PDK1, PCCA, DLD, PDHB, PDHA1, PDPR, SDHA, SDHB, DBT, OGDH, TXNRD1, SOD1, CYBB, CYBA, NCF4, NCF2, NCF1, NOX4, NOX5, ERO1A, GPX8, GPX7, ATOX1, TXN, SOD3, GPX6, GPX5, CCS, GSR, GSTP1, PRDX6, SOD2, ND3, NDUFV2, ND4L, NDUFC2, NDUFV1, NDUFV3, ND1, NDUFAF1, ND4, ND2, NDUFC1, ND6, ND5, NDUFAB1, UQCRC2, UQCRC1, UQCR10, UQCRB, UQCRFS1P1, UQCRH, UQCRQ, UQCR11, BCS1L, COX7C, COX7A1, COX1, COX5B, COX6A2, COX8A, COX3, COX7A2L, COX2, COX4I2, COX7A2, COX7B, COX5A, COX4I1, COX6A1, NDUFA6, NDUFA10, NDUFA8, NDUFA7, NDUFA5, NDUFA9, NDUFA12, NDUFA3, NDUFA1, NDUFA2, NDUFA13, NDUFA11, NDUFB2, NDUFB3, NDUFB1, NDUFB9, NDUFB4, NDUFB5, NDUFB11, NDUFB6, NDUFB10, NDUFB8, NDUFB7, NDUFS2, NDUFS3, NDUFS4, NDUFS5, NDUFS8, NDUFS7, NDUFS6, NDUFS1, ATP5MC3, ATP5MC2, ATP5MC1, ATP5PO, ATP5IF1, ATP5MF, ATP5F1C, ATP5F1A, ATP5F1B, ATP5F1E, ATP5F1D, ATP5F1EP2, ATP5PF, ATP5MGL, ATP5PB, ATP8, ATP5PD, ATP6, ATP5ME, ATP5MG, UQCRFS1, CYTB, SIRT5, ACADS, ACADL, SIRT3, HADH, ELOVL5, ECI1, ACADVL, LPIN2, CPT1A, ACSL6, HMGCS2, MCEE, PTGES2, ACSL3, ACACB, AKR1C3, BDH1, HMGCL, DGAT2, PTGDS, GPD1, LPIN3, GPAM, CPT2, PTGES3, ACSL1, ACSL5, ELOVL6, HSD17B12, LPIN1, ELOVL7, ACADM, ACSL4, GK, ELOVL4, OXCT1, ECHS1, ACLY, PTGES, SLC25A20, GPAT3, ACACA, ACAT1, GPAT4, TECR, ELOVL3, DECR1, GPD2, CPT1B, FASN, DGAT1, GPAT2, SLC25A23, SLC25A10, SLC25A4, SLC25A6, D2HGDH, NNT, GLUD1, TXNRD2, ACSS1, PRDX5, SLC25A5, GPX4, ALDH2, CS, ACO2, PC, PRDX2, ADHFE1, SLC25A11, SLC25A12, CAT, SLC25A1, GPX1, PRDX1, L2HGDH, PINK1, PARK7, SNCA, NUDT2, AQP8, P4HB, ATP7A, GPX3, GPX2

Small molecules and drugs: heme b, cobamamide, Ca2+, Mn2+, paraquat, H+, biotin, FAD, thiamine(1+) diphosphate, iron-sulfur cluster, FADH2, lipoamide, Cu2+, Zn2+, Cu1+, ubiquinone, NADH, O2, H2O, NAD(+), ADP, ubiquinol, ATP, tetracosanoyl-CoA, malonyl-CoA, glycerol, (S)-3-hydroxypalmitoyl-CoA, myristoyl-CoA, cis,cis-dodeca-3,6-dienoyl-CoA, propionyl-CoA, sn-glycerol 3-phosphate, trans-dec-3-enoyl-CoA, glycerone phosphate, 3-oxodecanoyl-CoA, butyryl-CoA, prostaglandin G2, (R)-methylmalonyl-CoA, carnitine, coenzyme A, palmitoyl-CoA, acetoacetate, (S)-3-hydroxyoctanoyl-CoA, prostaglandin H2, succinic acid, oxaloacetate(2-), (S)-3-hydroxylauroyl-CoA, palmitate, lauroyl-CoA, 3-oxooctadecanoyl-CoA, 3-hydroxyoctadecanoyl-CoA, acetoacetyl-CoA, (S)-methylmalonyl-CoA, succinyl-CoA, decanoyl-CoA, trans-oct-2-enoyl-CoA, (S)-3-hydroxytetradecanoyl-CoA, (E)-hexadec-2-enoyl-CoA, 1,2-diacyl-sn-glycerol 3-phosphate, acetyl-CoA, (2-trans,6-cis)-dodeca-2,6-dienoyl-CoA, trans-2-octadecenoyl-CoA, arachidonoyl-CoA, hydrogencarbonate, 3-oxolauroyl-CoA, prostaglandin E2, hexanoyl-CoA, 1-acyl-sn-glycerol 3-phosphate, citrate(3-), crotonoyl-CoA, prostaglandin F2 alpha, Arachidonic acid, L-palmitoylcarnitine, (S)-3-hydroxydecanoyl-CoA, 3-oxotetradecanoyl-CoA, (3S)-3-hydroxy-3-methylglutaryl-CoA, trans-tetradec-2-enoyl-CoA, 3ODCT-CoA, trans-dec-2-enoyl-CoA, 3-oxohexanoyl-CoA, octanoyl-CoA, 1,2-diacyl-sn-glycerol, 3-oxooctanoyl-CoA, linoleoyl-CoA, 3-oxodocosanoyl-CoA, 3-oxopalmitoyl-CoA, trans-dodec-2-enoyl-CoA, triglyceride, trans-hex-2-enoyl-CoA, ROS, icosanoyl-CoA, (S)-3-hydroxyhexanoyl-CoA, fatty acyl-CoA, cis-dec-4-enoyl-CoA, (S)-3-hydroxybutanoyl-CoA, (R)-3-hydroxybutyrate, stearoyl-CoA, peroxide, prostaglandin D2, (2-trans,4-cis)-deca-2,4-dienoyl-CoA, NADPH, 4-hydroxybutyrate, (S)-malate(2-), L-glutamate(2-), phosphate(3-), GDP, glutathione, CO2, NADP(+), (5-hydroxyindol-3-yl)acetaldehyde, fumaric acid, hydrogen peroxide, (5-hydroxyindol-3-yl)acetic acid, hydroxide, Co2+, superoxide, acetaldehyde, Mg2+, ammonium, Fe2+, isocitric acid, (S)-2-hydroxyglutaric acid, Fe3+, succinic semialdehyde, acetate, glutathione disulfide, pyruvate, hydroxyl, GTP, 2-oxoglutaric acid, rotenone, myxothiazol, nitrite, peroxynitrite, NO, GMP, GP4G, NADP+

Outcomes and processes: mitochondrial depolarization, 3-hydroxyacyl-CoA dehydratase activity, malate-aspartate shuttle